demethylcotinine (cpd24389) in ModelSEED biochemistry

formula C9H10N2O, charge 0, mass 162.0; SMILES O=C1CC[C@@H](c2cccnc2)N1; InChIKey FXFANIORDKRCCA-QMMMGPOBSA-N

Synonyms: norcotinine

MetaCyc CPD-2749

Formed in:
- H2O + Nornicotine => 5 H+ + demethylcotinine (rxn26779)
- O2 + N'-hydroxymethyl-norcotinine + Reduced-Flavoproteins <=> H2O + demethylcotinine + Oxidized-Flavoproteins (rxn26836, EC 1.14.14.1)
- H2O + Nornicotine + 2 Acceptor <=> H+ + demethylcotinine + 2 Donor-H2 (rxn45575)
Consumed in:
- demethylcotinine => 4-(3-pyridyl)-4-oxobutyramide (rxn26780)